SCN9A
Organism: Homo sapiens
Protein name: Sodium channel protein type 9 subunit alpha

Ligands in cell-cell communication lists:
- FGF11 (Fibroblast growth factor 11): listed by NicheNet v2
- FGF12 (Fibroblast growth factor 12): listed by NicheNet v2
- FGF13 (Fibroblast growth factor 13): listed by NicheNet v2
- FGF14 (Fibroblast growth factor 14): listed by NicheNet v2
- Lidocaine: listed by MetaLinksDB; metabolite inhibition; score 877